Source: MetaCyc pathway diagram

Processes:
1. 2 an oxidized ferredoxin [iron-sulfur] cluster + 2-oxoglutarate + coenzyme A <=> H+ + succinyl-CoA + 2 a reduced ferredoxin [iron-sulfur] cluster + CO2
   catalysed by: 2-oxoglutarate synthase (OorB, OorD, OorC, OorA); 2-oxoglutarate synthase (KorB, KorD, KorA, KorG); OFOR (2-oxoacid:ferredoxin oxidoreductase β subunit, 2-oxoacid:ferredoxin oxidoreductase α subunit); 2-oxoglutarate:ferredoxin oxidoreductase (KorA, KorB); 2-oxoglutarate synthase (β subunit, α subunit) (needs or is activated by a [4Fe-4S] iron-sulfur cluster, thiamine diphosphate) (inhibited by coenzyme A); OGOR (KorA, KorB)
2. acetoacetate + succinyl-CoA <=> acetoacetyl-CoA + succinate
   catalysed by: Scot-S [mitochondrion]; succinyl-CoA:acetoacetate CoA-transferase (ScoB, ScoA)
3. MQ + succinate <=> MQH2 + fumarate
   catalysed by: FRD (FrdB, FrdC, FrdA, FrdD) (needs or is activated by a [3Fe-4S] iron-sulfur cluster [plasma membrane], FAD [plasma membrane], a [4Fe-4S] iron-sulfur cluster [plasma membrane], a [2Fe-2S] iron-sulfur cluster [plasma membrane]) (inhibited by a ubiquinol analogue [plasma membrane], malonate [plasma membrane], oxaloacetate [plasma membrane], 2-n-heptyl-4-hydroxyquinoline-N-oxide [plasma membrane], pentachlorophenol [plasma membrane], a 2-alkyl-dinitrophenol derivative [plasma membrane]); fumarate reductase; fumarate reductase (FrdB, FrdA, FrdC)
4. fumarate + H2O <=> (S)-malate
   catalysed by: FumC (inhibited by tungstate, citrate); FumC; fumarate hydratase; fumarase; FumA (needs or is activated by a [4Fe-4S] iron-sulfur cluster) (inhibited by 2-hydroxy-3-nitropropionate, Cd2+, superoxide, Ag+, Zn2+, Hg2+); FumB (inhibited by superoxide); fumarase (inhibited by ATP [mitochondrial matrix], NAD+ [mitochondrial matrix], meso-tartrate [mitochondrial matrix]); FumD; FumE
5. MQ + (S)-malate => oxaloacetate + MQH2
   catalysed by: Mqo [membrane]
6. oxaloacetate + acetyl-CoA + H2O => coenzyme A + H+ + citrate
   catalysed by: AarA; CitZ; PrpC; citrate synthase; YPR001W; GltA; citrate synthase (mitochondrial) [mitochondrion]; GltA (needs or is activated by acetyl-CoA, K+) (inhibited by ATP, carboxymethyl-CoA, propanoyl-CoA, NADH, oxaloacetate, NAD+, 2-oxoglutarate)
7. citrate <=> cis-aconitate + H2O
   catalysed by: aconitase; IRP1; AcnA; AcnB; mitochondrial aconitate hydratase [mitochondrial matrix]; Acn; YLR304C
8. H2O + cis-aconitate <=> D-threo-isocitrate
   catalysed by: YLR304C; aconitase; Acn; AcnA; IRP1; mitochondrial aconitate hydratase [mitochondrial matrix]; AcnB
9. NADP+ + D-threo-isocitrate <=> CO2 + 2-oxoglutarate + NADPH
   catalysed by: Idh (needs or is activated by NADPH) (inhibited by oxaloacetate); IDP; NADP-dependent isocitrate dehydrogenase (inhibited by 2-oxoglutarate); Icd; Icd (needs or is activated by Mn2+) (inhibited by phenylglyoxal, glyoxylate, phosphoenolpyruvate, 3-oxalomalate, oxaloacetate); mitochondrial NADP(+)-dependent isocitrate dehydrogenase; NADP+-dependent isocitrate dehydrogenase; Rv3339c

The pathway described above is: TCA cycle VI (Helicobacter)

Identifier: REDCITCYC
